Hypothesized mechanism of action of exemestane on MPM cells
Exemestane blocks mesothelioma growth through downregulation of cAMP, pCREB and CD44 implicating new treatment option in patients affected by this disease. Barbara Nuvoli, et al. Mol Cancer. 2014;13:69-69. PMC3976636, F4

Hypothesized mechanism of action of exemestane on MPM cells. The GPCR receptor binds estrogen and cause estrogen-mediated cAMP stimulation and PI3K cascade. PI3K phosphorylates AKT (pAkt) which in turn regulates Bcl-xL, anti-apoptotic protein. cAMP stimulates PKA, which in turn activates CREB that translocates into the nucleus and acts as a transcription factor for CD44. The action of exemestane is carried out by reducing the levels of estradiol, its binding with GPCR and related downstream pathway.

Automatic matches of the figure's words to Homo sapiens gene names (unchecked): PRKAR2B, CREB3L4, ATF1, PRKAR2A, PRKAR1B, CREM, PRKACG, PRKACA, CD44, BCL2L1, PRKACB, PRKAR1A, CREB1, ATF2, AKT1, NMUR1, CREB5, CREB3L2, CREB3, CREB3L3, AKT2, CREB3L1, AKT3
